TMEM135: pathway-derived functional interactions
Reactome functional interaction network. Organism: Homo sapiens.

TMEM135 is acted on by [expression control] SREBF1.